# BCL2/adenovirus E1B 19 kDa protein-interacting protein 3
KEGG ortholog K15464
Symbol: BNIP3

Pathways:
- FoxO signaling pathway (map04068)
- Mitophagy - animal (map04137)
- Autophagy - animal (map04140)
- Shigellosis (map05131)
- Legionellosis (map05134)

Functional classification:
- KEGG Orthology (KO) > Brite Hierarchies > Protein families: genetic information processing > Membrane trafficking
- KEGG Orthology (KO) > Brite Hierarchies > Protein families: signaling and cellular processes > Transporters
- Membrane trafficking > Autophagy > Mitophagy > Cargo receptors
- Transporters > Other transporters > Pores ion channels

Genes in model organisms:
- Homo sapiens (human): BNIP3
- Mus musculus (house mouse): Bnip3
- Drosophila melanogaster (fruit fly): BNIP3
- Caenorhabditis elegans (nematode): dct-1
- Rattus norvegicus (rat): Bnip3
- Danio rerio (zebrafish): bnip3, zgc:73226, bnip4

Cross-references:
- TC: 1.A.20.1.1 1.A.20.2.1

References:
- Gustafsson AB. Bnip3 as a dual regulator of mitochondrial turnover and cell death in the myocardium. Pediatr Cardiol 32:267-74 (2011) doi:10.1007/s00246-010-9876-5
